LPS lipid A biosynthesis in Escherichia coli O8 (strain IAI1)

Class: Bacterial outer membrane biogenesis

Member: Bifunctional protein GlmU, gene glmU (ECIAI1_3914), UniProt B7M586, EC 2.7.7.23, 2.3.1.157
  alpha-D-glucosamine 1-phosphate + acetyl-CoA = N-acetyl-alpha-D-glucosamine 1-phosphate + CoA + H(+) [RHEA:13725]
  N-acetyl-alpha-D-glucosamine 1-phosphate + UTP + H(+) = UDP-N-acetyl-alpha-D-glucosamine + diphosphate [RHEA:13509]
  Cofactors: Mg(2+)
  Location: Cytoplasm
  Function: Catalyzes the last two sequential reactions in the de novo biosynthetic pathway for UDP-N-acetylglucosamine (UDP-GlcNAc). The C-terminal domain catalyzes the transfer of acetyl group from acetyl coenzyme A to glucosamine-1-phosphate (GlcN-1-P) to produce N-acetylglucosamine-1-phosphate (GlcNAc-1-P), which is converted into UDP-GlcNAc by the transfer of uridine 5-monophosphate (from uridine 5-triphosphate), a reaction catalyzed by the N-terminal domain.
  Evidence for the pathway: by sequence model
